Reaction: (S)-methylmalonyl-CoA + pyruvate = propanoyl-CoA + oxaloacetate
Mass and charge balanced.
Compounds:
- (S)-methylmalonyl-CoA (MNXM1107904; chebi:57327), C25H35N7O19P3S, charge -5, SMILES C[C@@H](C(=O)[O-])C(=O)SCCNC(=O)CCNC(=O)[C@H](O)C(C)(C)COP(=O)([O-])OP(=O)([O-])OC[C@H]1O[C@@H](N2C=NC3=C2N=CN=C3N)[C@H](O)[C@@H]1OP(=O)([O-])[O-]
- pyruvate (MNXM23; chebi:15361), C3H3O3, charge -1, SMILES CC(=O)C(=O)[O-]
- propanoyl-CoA (MNXM1364266; chebi:57392), C24H36N7O17P3S, charge -4, SMILES CCC(=O)SCCNC(=O)CCNC(=O)[C@H](O)C(C)(C)COP(=O)([O-])OP(=O)([O-])OC[C@H]1O[C@@H](N2C=NC3=C2N=CN=C3N)[C@H](O)[C@@H]1OP(=O)([O-])[O-]
- oxaloacetate (MNXM46; chebi:16452), C4H2O5, charge -2, SMILES O=C([O-])CC(=O)C(=O)[O-]

The same reaction in each source database:
- KEGG: (S)-Methylmalonyl-CoA + Pyruvate <=> Propanoyl-CoA + Oxaloacetate
- MetaCyc: pyruvate + (S)-methylmalonyl-CoA <=> oxaloacetate + propanoyl-CoA
- Rhea: (S)-methylmalonyl-CoA + pyruvate = propanoyl-CoA + oxaloacetate
- ModelSEED: Pyruvate + D-methylmalonyl-CoA = Oxaloacetate + Propionyl-CoA
- VMH: Pyruvate + (S)-methylmalonyl-CoA(5-) => Propanoyl-CoA + Oxaloacetate

Names: (S)-2-methyl-3-oxopropanoyl-CoA:pyruvate carboxyltransferase; (S)-2-Methyl-3-oxopropanoyl-CoA:pyruvate carboxyltransferase; (S)-2-methyl-3-oxopropanoyl-CoA:pyruvate carboxytransferase carboxytransferase [incorrect]; (S)-methylmalonyl-CoA:pyruvate carboxytransferase; R00930; methylmalonyl coenzyme A carboxyltransferase; methylmalonyl-CoA carboxyltransferase; methylmalonyl-CoA carboxytransferase; methylmalonyl-CoA transcarboxylase; oxalacetic transcarboxylase; transcarboxylase
EC numbers: 2.1.3.1 (methylmalonyl-CoA carboxytransferase)
Source identifiers: KEGG R00930, MetaCyc 2.1.3.1-RXN, Rhea 20764, ModelSEED rxn00678, VMH PYRCT
MetaNetX MNXR106756
